MNXR115047: 3-Demethylubiquinone-9 3-O-methyltransferase

Reaction: ubiquinol-9 + S-adenosyl-L-homocysteine + H(+) = S-adenosyl-L-methionine + 3-demethylubiquinol-9
Mass and charge balanced.
Compounds:
- ubiquinol-9 (MNXM1094084; chebi:84424), C54H84O4, charge 0, SMILES COC1=C(O)C(C)=C(C/C=C(\C)CC/C=C(\C)CC/C=C(\C)CC/C=C(\C)CC/C=C(\C)CC/C=C(\C)CC/C=C(\C)CC/C=C(\C)CCC=C(C)C)C(O)=C1OC
- S-adenosyl-L-homocysteine (MNXM1102167; chebi:57856), C14H20N6O5S, charge 0, SMILES NC1=NC=NC2=C1N=CN2[C@@H]1O[C@H](CSCC[C@H]([NH3+])C(=O)[O-])[C@@H](O)[C@H]1O
- H(+) (MNXM1; mnx:PROTON), H, charge 1, SMILES [H+]
- S-adenosyl-L-methionine (MNXM1363767; chebi:59789), C15H23N6O5S, charge 1, SMILES C[S+](CC[C@H]([NH3+])C(=O)[O-])C[C@H]1O[C@@H](N2C=NC3=C2N=CN=C3N)[C@H](O)[C@@H]1O
- 3-demethylubiquinol-9 (MNXM91407; chebi:84423), C53H82O4, charge 0, SMILES COC1=C(O)C(C/C=C(\C)CC/C=C(\C)CC/C=C(\C)CC/C=C(\C)CC/C=C(\C)CC/C=C(\C)CC/C=C(\C)CC/C=C(\C)CCC=C(C)C)=C(C)C(O)=C1O
EC numbers: 2.1.1.64 (3-demethylubiquinol 3-O-methyltransferase)

The same reaction in each source database:
- MetaCyc 2.1.1.64-RXN: S-adenosyl-L-methionine + 3-demethylubiquinol-9 => H+ + ubiquinol-9 + S-adenosyl-L-homocysteine
- Rhea 17049: 3-demethylubiquinol-9 + S-adenosyl-L-methionine = ubiquinol-9 + S-adenosyl-L-homocysteine + H(+)
- ModelSEED rxn17428 (3-Demethylubiquinone-9 3-O-methyltransferase; 2-octaprenyl-3-methyl-5-hydroxy-6-methoxy-1,4-benzoquinone methyltransferase; 2.1.1.64-RXN.c; 5-demethylubiquinone-9 methyltransferase; OMHMB-methyltransferase): S-Adenosyl-L-methionine + 3-demethylubiquinol-9 = S-Adenosyl-homocysteine + H+ + ubiquinol(9)
- ModelSEED rxn17429 (3-Demethylubiquinone-9 3-O-methyltransferase; 2-octaprenyl-3-methyl-5-hydroxy-6-methoxy-1,4-benzoquinone methyltransferase; 2.1.1.64-RXN.m; 5-demethylubiquinone-9 methyltransferase; OMHMB-methyltransferase): S-Adenosyl-L-methionine + 3-demethylubiquinol-9 = S-Adenosyl-homocysteine + H+ + ubiquinol(9)
